Dimethylallyltryptophan <=> Elymoclavine
KEGG reaction R05088

## Equation
Dimethylallyltryptophan <=> Elymoclavine

## Compounds
  Dimethylallyltryptophan (C06067, C16H20N2O2)
  Elymoclavine (C06068, C16H18N2O)

## Substrate-product pairs
  Dimethylallyltryptophan / Elymoclavine (RC01985)

## Comment
  multi-step reaction
  incomplete reaction
